nitrous-oxide:NADP+ oxidoreductase
KEGG reaction R09446

[Equation]
2 Nitric oxide + NADPH + H+ <=> Nitrous oxide + NADP+ + H2O

[Compounds]
- H2O (C00001, H2O)
- NADPH (C00005, C21H30N7O17P3)
- NADP+ (C00006, C21H29N7O17P3)
- H+ (C00080, H)
- Nitric oxide (C00533, NO)
- Nitrous oxide (C00887, N2O)

[Substrate-product pairs]
- NADPH / NADP+ (RC00001)
- Nitric oxide / Nitrous oxide (RC02794)

[Pathways]
- Nitrogen metabolism (map00910)
- Metabolic pathways (map01100)
- Microbial metabolism in diverse environments (map01120)

[Enzymes]
- nitric oxide reductase [NAD(P)+, nitrous oxide-forming] (EC 1.7.1.14)

[Orthologs]
- fungal nitric oxide reductase (CYP55, K15877)

[Comment]
- NADH (see R02492)
- P450nor

[Cross-references]
- RHEA: 29614
